ROBO2 (roundabout, axon guidance receptor, homolog 2 (Drosophila))
Signalling relations curated in SPIKE. Organism: Homo sapiens.

- Interacts with: SMARCB1 (IP) [PMID 16713569]; SSRP1 (IP) [PMID 16169070, 16713569]; ENAH (IP) [PMID 16713569]; ROBO1 (Y2H) [PMID 12504588, 17145710]; OLFM2 (IP) [PMID 16169070, 16713569]; CPE (IP) [PMID 16169070, 16713569]; DCC (IP) [PMID 16713569]; PPP1R1B (IP) [PMID 16169070, 16713569]; UBQLN4 (IP) [PMID 16713569]; SPRY2 (IP) [PMID 16713569]